Reaction: Menaquinol4 (MNXM1093391) + orotate (MNXM235) = Menaquinone4 (MNXM1093392) + (S)-dihydroorotate (MNXM252)
Not balanced or not checked.

The same reaction in each source database:
- BiGG: Orotate C5H3N2O4 + Menaquinol4 = (S)-Dihydroorotate + Menaquinone4

Names: Dihydooroticaciddehydrogenase(menaquinone4)

Source identifiers: BiGG DHORD10m
MetaNetX MNXR155809
